Relations of Homo sapiens EYA1 in PhosphoSitePlus, through Pathway Commons

EYA1 has its phosphorylation controlled by AKT1 [PMID 24954506].